Cytochrome P450 monooxygenase atG (gene ATG, UniProt Q0CJ54, HMDBP14450); also called Terreic acid biosynthesis cluster protein G

Organism: Aspergillus terreus NIH2624
EC: 1.-.-.-
Specific function: Cytochrome P450 monooxygenase; part of the gene cluster that mediates the biosynthesis of terreic acid, a quinone epoxide inhibitor of Bruton's tyrosine kinase (BTK) (PubMed:24534845, PubMed:25265334). The first step of the pathway is the synthesis of 6-methylsalicylic acid (6-MSA) by the 6-methylsalicylic acid synthase atX (PubMed:9003280, PubMed:9438344, PubMed:25265334). In the biosynthesis of 6-MSA, atX utilizes one acetyl-CoA and three malonyl-CoAs as its substrates and catalyzes a series of programmed reactions including Claisen condensation, dehydration, reduction, and cyclization to yield 6-MSA (PubMed:9003280, PubMed:9438344, PubMed:25265334). The 6-methylsalicylic acid decarboxylase atA then catalyzes the decarboxylative hydroxylation of 6-MSA to 3-methylcatechol (PubMed:25265334). The next step is the conversion of 3-methylcatechol to terremutin via several oxidation steps involving the cytochrome P450 monooxygenase atE and probably also the cytochrome P450 monooxygenase atG (PubMed:25265334). Lastly, atC is required for the oxidation of terremutin to terreic acid (PubMed:25265334). No function could be assigned to atD yet, although it is involved in the biosynthesis of terreic acid (PubMed:25265334).
Domains: p450 (PF00067)

Associated metabolites
Terreic acid

Gene Ontology
Molecular function: iron ion binding; monooxygenase activity; heme binding; oxidoreductase activity, acting on paired donors, with incorporation or reduction of molecular oxygen

References
PMID 9003280, PMID 9438344, PMID 10051623, PMID 24534845, PMID 25265334, PMID 23686727